Nicotinate phosphoribosyltransferase (naprt, UniProt B8JLT0)

Organism: not recorded
EC: 6.3.4.21

Reactions catalysed
nicotinate β-D-ribonucleotide + Pyrophosphate + Adenosine diphosphate + Phosphate <=> Nicotinic acid + Phosphoribosyl pyrophosphate + Adenosine triphosphate + Water + Hydrogen Ion

Function
Catalyzes the first step in the biosynthesis of NAD from nicotinic acid, the ATP-dependent synthesis of beta-nicotinate D-ribonucleotide from nicotinate and 5-phospho-D-ribose 1-phosphate.